17beta-Hydroxy-17-methyl-5alpha-androstane-3,11-dione
KEGG compound C15354

## Properties
* Formula: C20H30O3
* Exact mass: 318.2195
* Mol weight: 318.45

## Cross-references
* PubChem: 17396351
* NIKKAJI: J2.794.052H
